MetaCyc pathway: L-cysteine degradation I

3 reactions in ModelSEED biochemistry, ordered through shared intermediates.

1. rxn00645 | L-Cysteine:oxygen oxidoreductase | O2 + L-Cysteine => H+ + 3-Sulfinoalanine | EC 1.13.11.20
2. rxn01906 | 3-sulfino-L-alanine:2-oxoglutarate aminotransferase | 2-Oxoglutarate + 3-Sulfinoalanine <=> L-Glutamate + 3-Sulfinopyruvate | EC 2.6.1.1; dG'0 -2.0 +/- 0.5 kcal/mol (eQuilibrator)
3. rxn15497 | R04861 | H2O + 3-Sulfinopyruvate => Pyruvate + Sulfite

Classes: L-cysteine Degradation; L-methionine Degradation; Proteinogenic Amino Acid Degradation; Amino Acid Degradation; Degradation/Utilization/Assimilation

Contained in: superpathway of L-methionine salvage and degradation